Human metapneumovirus M2-2 inhibition of RIGI-MAVS signaling (Human-Metapneumovirus)
GO-CAM causal activity model. Organism: Homo sapiens, Human metapneumovirus CAN97-83.
Gene products: M2, MAVS, RIGI, TRAF6, TRIM25

Activities:
1. protein sequestering activity, enabled by M2 [PMID 36045682]
   input: TRIM25 [PMID 36045682]
   occurs in: host cell cytoplasm [PMID 36045682]
   part of: negative regulation of cytoplasmic pattern recognition receptor signaling pathway [PMID 36045682]
   directly negatively regulates (-) step 2 (TRIM25 ubiquitin protein ligase activity) [PMID 36045682]

2. ubiquitin protein ligase activity, enabled by TRIM25 [PMID 17392790]
   input: RIGI [PMID 17392790]
   occurs in: cytoplasm [PMID 23950712]
   part of: cytoplasmic pattern recognition receptor signaling pathway [PMID 17392790]
   directly positively regulates (+) step 3 (RIGI pattern recognition receptor activity) [PMID 17392790]

3. pattern recognition receptor activity, enabled by RIGI [PMID 19576794]
   input: MAVS [PMID 16125763]
   occurs in: cytoplasm [PMID 21102435]
   part of: cytoplasmic pattern recognition receptor signaling pathway [PMID 19576794]
   directly positively regulates (+) step 5 (MAVS signaling adaptor activity) [PMID 19576794]

4. protein sequestering activity, enabled by M2 [PMID 23015697]
   input: MAVS [PMID 23015697]
   occurs in: host cell cytoplasm [PMID 23015697]
   part of: negative regulation of cytoplasmic pattern recognition receptor signaling pathway [PMID 23015697]
   directly negatively regulates (-) step 5 (MAVS signaling adaptor activity) [PMID 23015697]

5. signaling adaptor activity, enabled by MAVS [PMID 20451243]
   input: TRAF6 [PMID 16125763]
   occurs in: mitochondrial membrane [PMID 20451243]
   part of: cytoplasmic pattern recognition receptor signaling pathway [PMID 20451243]
   directly positively regulates (+) step 6 (TRAF6 ubiquitin protein ligase activity) [PMID 20451243]

6. ubiquitin protein ligase activity, enabled by TRAF6 [PMID 23015697]
   occurs in: cytoplasm [PMID 23015697]
   part of: cytoplasmic pattern recognition receptor signaling pathway [PMID 23015697]